Testosterone
Murinae, Comparative Toxicogenomics Database, MeSH D013739

Interactions in context:
- Testosterone inhibits the reaction [[KCNJ3 protein binds to KCNJ6 protein] which results in increased transport of Potassium] (PMID 17021048)
- Testosterone results in decreased activity of [KCNJ3 protein binds to KCNJ6 protein] (PMID 17021048)
